Pathway figure: Regulation of cellular metabolism by p53
Paper: The regulation of cellular metabolism by tumor suppressor p53. Yingjian Liang, et al. Cell Biosci. 2013;3:9-9. PMC3573943, F1
Automatic matches of the figure's words to Homo sapiens gene names (unchecked): G6PD, GLS2, GAMT, SCO2, TIGAR, PDK2

Caption: The regulation of cellular metabolism by p53. p53 regulates mitochondrial oxidative phosphorylation, glycolysis, glutaminolysis and fatty acid oxidation in cells. p53 transcriptionally induces SCO2, AIF and p53R2, and physically interacts with mtDNA Poly γ to maintain the mitochondrial integrity and promotes oxidative phosphorylation. p53 reduces glucose uptake through direct repression of the transcription of GLUT 1 & 4, and indirect repression of the expression of GLUT 3. p53 negatively regulates PGM at the protein level and transcriptionally induces TIGAR and Parkin to inhibit glycolysis. Parkin positively regulates PDH, which converts pyruvate into acetyl-CoA. p53 negatively regulates the expression of PDK2, which phosphorylates and inhibits the PDH activity. p53 induces the expression of GLS2, which catalyzes the hydrolysis of glutamine to glutamate. The latter can be further converted into α-KG (α-ketoglutarate). By increasing the levels of α-KG, GLS2 promotes TCA cycle and oxidative phosphorylation. p53 physically interacts with G6PD to negatively regulate the activity of G6PD, and thereby down-regulates PPP (pentose phosphate pathway), a pathway critical for nucleotide synthesis and NADPH production. p53 induces the expression of GAMT and Lipin1 to promote fatty acid oxidation. By producing acetyl-CoA, fatty acid oxidation contributes to the maintenance of TCA cycle and mitochondrial oxidative phosphorylation.
